Pathway figure: Schematic representation of murine and human gonadal androgen synthesis
Paper: Currently available murine Leydig cell lines can be applied to study early steps of steroidogenesis but not testosterone synthesis. Roger T. Engeli, et al. Heliyon. 2018 Feb;4(2):e00527. PMC5857625, F7
Text mining of the figure suggests these Homo sapiens genes: STAR, CYP11A1, CYP17A1, POR, HSD17B6

Caption: Schematic representation of murine and human gonadal androgen synthesis. Classic murine and human biosynthesis pathways of T in testis (black background). Alternative/backdoor pathway of 3α-androstanediol in human and mouse (grey background). Intermediate steroids are shown in boxes on white background. Murine pathways are depicted by dotted and human pathways by black arrows. The main human biosynthesis pathway of T via DHEA is shown by a bold black arrow. Preferred murine pathways of T via P and 17OH-P are shown by bold dotted arrows [, ].
